# 3 N5-Acetyl-N5-hydroxy-L-ornithine + 2 Glycine + L-Serine <=> Ferricrocin
KEGG reaction R13750

[Equation]
3 N5-Acetyl-N5-hydroxy-L-ornithine + 2 Glycine + L-Serine <=> Ferricrocin

[Pathways]
- Biosynthesis of various siderophores (map00975)
- Metabolic pathways (map01100)
- Biosynthesis of secondary metabolites (map01110)

[Modules]
- Ferricrocin biosynthesis, ornithine => ferricrocin (M01070)

[Orthologs]
- ferricrocin synthase (SIDC, K22148)

[Comment]
- ferricrocin synthase
- unclear reaction

[References]
- Lu Y et al. An insight into the iron acquisition and homeostasis in Aureobasidium melanogenum  HN6.2 strain through genome mining and transcriptome analysis. Funct Integr Genomics 19:137-150 (2019) PMID:30251029
